diethyl phthalate
Homo sapiens, Comparative Toxicogenomics Database, MeSH C007379

Diethyl phthalate binds to protein:
- PPARA, PPARD, PPARG, RXRA, RXRB, RXRG (PMID 23843199)
- NR1I3 (PMID 25938866)
- SHBG (PMID 25349334)

Diethyl phthalate results in increased expression of mRNA:
- ABCC2, ABCC3, ABCC4, ABCG2 (PMID 35739735)
- CXCL8 (PMID 21920952)
- CYP1B1 (PMID 16040568)

Diethyl phthalate results in increased degradation of protein:
- APOA1, APOB (PMID 26423653)

Diethyl phthalate affects the expression of protein:
- CD86, ICAM1 (PMID 30842373)

Diethyl phthalate analog binds to protein:
- ESR1, ESR2 (PMID 15464722)

Diethyl phthalate results in increased activity of protein:
- NR1I2 (PMID 21227907)
- NR1I3 (PMID 28927721)

Diethyl phthalate results in increased expression of protein alternative form:
- CASP3 (PMID 23220035)

Diethyl phthalate results in increased expression of protein:
- CYP19A1 (PMID 24994688)

Diethyl phthalate results in decreased activity of protein:
- CYP1A1 (PMID 34181028)

Diethyl phthalate results in increased activity of protein alternative form:
- NR1I3 (PMID 21227907)

Diethyl phthalate results in decreased expression of mRNA:
- RACK1 (PMID 36113621)

Diethyl phthalate results in decreased expression of protein:
- RACK1 (PMID 36113621)

Interactions in context:
- [dimethyl phthalate co-treated with diethyl phthalate co-treated with Dibutyl Phthalate co-treated with butylbenzyl phthalate co-treated with Diethylhexyl Phthalate] results in increased expression of ABCC2 mRNA (PMID 35739735)
- [dimethyl phthalate co-treated with diethyl phthalate co-treated with Dibutyl Phthalate co-treated with butylbenzyl phthalate co-treated with Diethylhexyl Phthalate] results in increased expression of ABCC3 mRNA (PMID 35739735)
- [dimethyl phthalate co-treated with diethyl phthalate co-treated with Dibutyl Phthalate co-treated with butylbenzyl phthalate co-treated with Diethylhexyl Phthalate] results in increased expression of ABCC4 mRNA (PMID 35739735)
- [dimethyl phthalate co-treated with diethyl phthalate co-treated with Dibutyl Phthalate co-treated with butylbenzyl phthalate co-treated with Diethylhexyl Phthalate] results in increased expression of ABCG2 mRNA (PMID 35739735)
- [diethyl phthalate co-treated with Diethylhexyl Phthalate co-treated with Dibutyl Phthalate co-treated with diisononyl phthalate co-treated with diisobutyl phthalate co-treated with butylbenzyl phthalate] affects the reaction [CGA protein affects the expression of ADAMTS1 mRNA] (PMID 37552060)
- diethyl phthalate binds to and results in increased activity of AHR protein (PMID 23220035)
- diethyl phthalate inhibits the reaction [Dihydrotestosterone binds to and results in increased activity of AR protein] (PMID 20943248)
- diethyl phthalate inhibits the reaction [Dihydrotestosterone results in increased activity of AR protein] (PMID 28571686)
- [diethyl phthalate results in increased abundance of monoethyl phthalate] which results in decreased expression of AREG mRNA (PMID 32341500)
- [diethyl phthalate results in increased abundance of monoethyl phthalate] which results in decreased expression of CA8 mRNA (PMID 32341500)
- [diethyl phthalate co-treated with Lipopolysaccharides] results in decreased expression of CD86 protein (PMID 36113621)
- Mifepristone inhibits the reaction [[diethyl phthalate co-treated with Lipopolysaccharides] results in decreased expression of CD86 protein] (PMID 36113621)
- Cyclic AMP inhibits the reaction [[diethyl phthalate co-treated with Diethylhexyl Phthalate co-treated with Dibutyl Phthalate co-treated with diisononyl phthalate co-treated with diisobutyl phthalate co-treated with butylbenzyl phthalate] inhibits the reaction [CGA protein results in increased expression of PGR mRNA]] (PMID 37552060)
- [diethyl phthalate co-treated with Diethylhexyl Phthalate co-treated with Dibutyl Phthalate co-treated with diisononyl phthalate co-treated with diisobutyl phthalate co-treated with butylbenzyl phthalate] affects the reaction [CGA protein results in increased expression of CXCR4 mRNA] (PMID 37552060)
- [diethyl phthalate co-treated with Diethylhexyl Phthalate co-treated with Dibutyl Phthalate co-treated with diisononyl phthalate co-treated with diisobutyl phthalate co-treated with butylbenzyl phthalate] affects the reaction [CGA protein results in increased expression of CYP11A1 mRNA] (PMID 37552060)
- [diethyl phthalate co-treated with Diethylhexyl Phthalate co-treated with Dibutyl Phthalate co-treated with diisononyl phthalate co-treated with diisobutyl phthalate co-treated with butylbenzyl phthalate] affects the reaction [CGA protein results in increased expression of HSD3B2 mRNA] (PMID 37552060)
- [diethyl phthalate co-treated with Diethylhexyl Phthalate co-treated with Dibutyl Phthalate co-treated with diisononyl phthalate co-treated with diisobutyl phthalate co-treated with butylbenzyl phthalate] affects the reaction [CGA protein results in increased expression of PTX3 mRNA] (PMID 37552060)
- [diethyl phthalate co-treated with Diethylhexyl Phthalate co-treated with Dibutyl Phthalate co-treated with diisononyl phthalate co-treated with diisobutyl phthalate co-treated with butylbenzyl phthalate] inhibits the reaction [CGA protein results in increased expression of PGR mRNA] (PMID 37552060)
- [diethyl phthalate co-treated with Diethylhexyl Phthalate co-treated with Dibutyl Phthalate co-treated with diisononyl phthalate co-treated with diisobutyl phthalate co-treated with butylbenzyl phthalate] inhibits the reaction [CGA protein results in increased expression of RGS2 mRNA] (PMID 37552060)
- [diethyl phthalate co-treated with Diethylhexyl Phthalate co-treated with Dibutyl Phthalate co-treated with diisononyl phthalate co-treated with diisobutyl phthalate co-treated with butylbenzyl phthalate] inhibits the reaction [CGA protein results in increased expression of STAR mRNA] (PMID 37552060)
- diethyl phthalate promotes the reaction [ESR1 protein binds to CYP19A1 promoter] (PMID 24994688)
- Tamoxifen inhibits the reaction [diethyl phthalate promotes the reaction [ESR1 protein binds to CYP19A1 promoter]] (PMID 24994688)
- diethyl phthalate results in increased expression of and results in increased activity of CYP1B1 protein (PMID 16040568)
- [FLG gene polymorphism affects the susceptibility to diethyl phthalate] which affects the abundance of monoethyl phthalate (PMID 24380925)
- Potassium Chloride affects the reaction [diethyl phthalate affects the expression of ICAM1 protein] (PMID 30842373)
- [diethyl phthalate results in increased abundance of monoethyl phthalate] which affects the secretion of MIR15A (PMID 33885134)
- [diethyl phthalate results in increased abundance of monoethyl phthalate] which affects the secretion of MIR192 (PMID 33885134)
- [diethyl phthalate results in increased abundance of monoethyl phthalate] which affects the secretion of MIR210 (PMID 33885134)
- [diethyl phthalate results in increased abundance of monoethyl phthalate] which affects the secretion of MIR222 (PMID 33885134)
- [diethyl phthalate results in increased abundance of monoethyl phthalate] which affects the secretion of MIR25 (PMID 33885134)
- [diethyl phthalate results in increased abundance of monoethyl phthalate] which affects the secretion of MIR34A (PMID 33885134)
- [diethyl phthalate results in increased abundance of monoethyl phthalate] which affects the secretion of MIR376A1 (PMID 33885134)
- [diethyl phthalate results in increased abundance of monoethyl phthalate] which affects the secretion of MIR376C (PMID 33885134)
- [diethyl phthalate results in increased abundance of monoethyl phthalate] which affects the secretion of MIR572 (PMID 33885134)
- [diethyl phthalate results in increased abundance of monoethyl phthalate] which affects the secretion of MIR590 (PMID 33885134)
- [diethyl phthalate results in increased abundance of monoethyl phthalate] which results in decreased expression of MPZL3 mRNA (PMID 32341500)
- [diethyl phthalate results in increased abundance of monoethyl phthalate] which results in decreased expression of P4HA1 mRNA (PMID 32341500)
- [diethyl phthalate results in increased abundance of monoethyl phthalate] which results in decreased expression of PLEKHA6 mRNA (PMID 32341500)
- [diethyl phthalate results in increased abundance of monoethyl phthalate] which results in decreased expression of TMC4 mRNA (PMID 32341500)
- [diethyl phthalate co-treated with Lipopolysaccharides] results in decreased expression of TNF protein (PMID 36113621)
- Mifepristone inhibits the reaction [[diethyl phthalate co-treated with Lipopolysaccharides] results in decreased expression of TNF protein] (PMID 36113621)
- [diethyl phthalate results in increased abundance of monoethyl phthalate] which affects the secretion of VTRNA2-1 (PMID 33885134)

Effects on cell and tissue processes:
- [diethyl phthalate co-treated with Diethylhexyl Phthalate co-treated with Dibutyl Phthalate co-treated with diisononyl phthalate co-treated with diisobutyl phthalate co-treated with butylbenzyl phthalate] inhibits the reaction [CGA protein results in increased activation of protein kinase A activity], in Ovary, Granulosa Cells (PMID 37552060)
- diethyl phthalate results in decreased alcohol dehydrogenase (NAD+) activity (PMID 34534558)
- [diethyl phthalate co-treated with Diethylhexyl Phthalate co-treated with Dibutyl Phthalate co-treated with diisononyl phthalate co-treated with diisobutyl phthalate co-treated with butylbenzyl phthalate] inhibits the reaction [CGA protein results in increased cAMP biosynthetic process], in Ovary, Granulosa Cells (PMID 37552060)
- diethyl phthalate results in decreased cell population proliferation, in MCF-7 Cells (PMID 24994688)
- [Phthalic Acids results in increased abundance of diethyl phthalate] which results in decreased embryonic hindlimb morphogenesis, in Femur (PMID 24503621)
- diethyl phthalate results in increased lipoprotein catabolic process (PMID 26423653)
- diethyl phthalate results in increased lipoprotein oxidation (PMID 26423653)
- diethyl phthalate results in increased positive regulation of cellular senescence, in Skin, Fibroblasts (PMID 26423653)
- diethyl phthalate results in increased positive regulation of macrophage derived foam cell differentiation, in Macrophages, Cell Line (PMID 26423653)
- [diethyl phthalate co-treated with Diethylhexyl Phthalate co-treated with Dibutyl Phthalate co-treated with diisononyl phthalate co-treated with diisobutyl phthalate co-treated with butylbenzyl phthalate] inhibits the reaction [CGA protein results in increased positive regulation of progesterone biosynthetic process], in Ovary, Granulosa Cells (PMID 37552060)
- [[diethyl phthalate results in increased abundance of monoethyl phthalate] which results in increased positive regulation of thyroid hormone generation] which results in increased abundance of Thyroxine, in Serum (PMID 29734584)
- [Dust results in increased abundance of diethyl phthalate] which affects psychomotor behavior (PMID 26108271)
- diethyl phthalate results in increased reactive oxygen species biosynthetic process, in THP-1 Cells (PMID 30842373)
- diethyl phthalate results in increased reactive oxygen species metabolic process, in MCF-7 Cells (PMID 24994688)
- [diethyl phthalate results in increased abundance of monoethyl phthalate] which results in decreased spermatogenesis, in Semen (PMID 18570050)
